Imazamox: biotransformation pathway (enviPath, EAWAG-SOIL)

Aerobic soil degradation of imazamox was evaluated at 20-25°C using both 14C-pyridine and 14C-imidazolinone (ring) labelled test substance. The degradation of imazamox occurred by oxidation of the methoxy methyl site chain to form the diacid metabolite, CL 312622 (max. 43.6% AR), which was further converted to (form) the hydroxy-acid metabolite CL 354825 (max. 55.2% AR) by decarboxylation of the carboxylic acid site chain. No other metabolites exceeded 5% AR at two consecutive sampling points. The amount of carbon dioxide evolved was very diverse from 1.6% up to 48.1% after 365 days; but often less than10% after 120 days. Unextractable residues accounted for 4.6-21.2% of applied radioactivity after 114 to120 days. The ratio of the two isomers of imazamox and its two major metabolites, CL 312622 and CL 354825 was investigated. According to a study, the ratio of the isomers of parent and both major metabolites remained constant throughout the aerobic and anaerobic soil metabolism and soil photolysis studies. Stability of the isomer ratios for imazamox and its metabolites indicate that the isomers are comparably degradable. The laboratory DT50 values for imazamox and its metabolites, CL 312622 and CL 354825, were calculated according to the current guidance of the FOCUS workgroup on degradation kinetics (FOCUS 2006). Under aerobic soil conditions, the non-normalised DT50 persistence endpoints for imazamox ranged from 10.8 to 397 days. When normalised to 20°C and pF2 moisture, first-order or surrogate first-order DT50 values (where a biphasic fit was superior) for imazamox ranged from 106 to 389 days with a geometric mean (n=6) of 201 days. The kinetic endpoints for both metabolites were derived from the soil degradation studies with imazamox. The non-normalised DT50 values for metabolite CL 312622 were 7.5 to 67.4 days, while the normalised first-order or surrogate first-order DT50 values ranged from 7.4 to 55 days with a geometric mean (n=6) of 24.6 days. The non-normalized DT50 values for metabolite CL 354825 ranged from 110 to 1000 days, while the normalised first order or surrogate first-order DT50 values ranged from 107 to 1000 days with a geometric mean (n=7) of 382 days.